N2 (cpd00528) in ModelSEED biochemistry

formula N2, charge 0, mass 28.0; SMILES N#N; InChIKey IJGRMHOSHXDMSA-UHFFFAOYSA-N

Synonyms: N#N; Nitrogen; dinitrogen; molecular nitrogen; nitrogen; nitrogen molecule

KEGG C00697; MetaCyc NITROGEN-MOLECULE; ChEBI 17997; BiGG n2

Formed in:
- 16 ADP + 16 Phosphate + 2 NH3 + 6 H+ + H2 <=> 16 H2O + 16 ATP + N2 + 8 e- (rxn06055, EC 1.18.6.1)
- Hydrazine + A <=> N2 + AH2 (rxn07198, EC 1.7.99.8)
- N2 [outside] <=> N2 [inside] (rxn10577)
- NADH + H+ + Nitrous oxide => H2O + NAD + N2 (rxn11937, EC 1.7.99.6)
- Nitrous oxide + Ubiquinol-8 <=> H2O + N2 + Q (rxn13864)
- 4-(Nitrosoamino)-1-(3-pyridinyl)-1-butanone <=> N2 + 4-Hydroxy-1-(3-pyridinyl)-1-butanone (rxn16272)
- alpha-[3-(Nitrosoamino)propyl]-3-pyridinemethanol <=> N2 + 1-(3-Pyridinyl)-1,4-butanediol (rxn16273)
- NO + Azide <=> N2 + Nitrous oxide (rxn16649, EC 1.7.1.14)
- 2 NO => O2 + N2 (rxn16842)
- Hydrazine + 2 Acceptor <=> N2 + 2 Donor-H2 (rxn17267, EC 1.7.99.8)
- NH3 + 6 H+ + Fe-Mo cofactor => Molybdenum + 9 H2S + N2 + Homocitrate + 7 Fe+2 (rxn19698)
- NH3 + Nitrite => 2 H2O + H+ + N2 (rxn40264)
- 2 H+ + Nitrous oxide + 2 e- <=> H2O + N2 (rxn41027)
- Hydrazine + 4 Cytochromes-C-Oxidized <=> 4 H+ + N2 + 4 Cytochromes-C-Reduced (rxn47318, EC 1.7.2.8)
- Hydrazine + 4 Fe(III)-[cytochrome c] <=> 4 H+ + N2 + 4 Fe(II)-[cytochrome c] (rxn49532)
- NH3 + Hydroxylamine + 2 Sulfur-Acceptors <=> H2O + 5 H+ + N2 + 2 Donor-H2 (rxn50171)
- 2 H+ + Donor-H2 + cremeomycin <=> N2 + Sulfur-Acceptors + 2-hydroxy-4-methoxybenzoate (rxn56844)
- 2 H+ [outside] + Nitrous oxide [outside] + 2 e- [inside] <=> H2O [outside] + N2 [outside] (rxn59213)
Consumed in:
- 2 H+ + N2 + 2 e- <=> Diimine (rxn06245, EC 1.18.6.1)
- H2O + N2 + A <=> Nitrous oxide + AH2 (rxn06246, EC 1.7.2.4)
- 16 H2O + 16 ATP + N2 + 8 Reducedferredoxin <=> 16 ADP + 16 Phosphate + 2 NH3 + 6 H+ + 8 Oxidizedferredoxin + H2 (rxn06874, EC 1.18.6.1)
- ATP [inside] + 6 H+ [outside] + N2 [inside] + 6 Reduced flavodoxin [outside] <=> ADP [inside] + Phosphate [outside] + 2 NH3 [outside] + 6 Oxidized flavodoxin [inside] (rxn06875, EC 1.19.6.1)
- 32 H2O + 32 ATP + N2 + 8 ferredoxin (reduced) 2[4Fe-4S] <=> 32 ADP + 32 Phosphate + 2 NH3 + 22 H+ + H2 + 8 ferredoxin (oxidized) 2[4Fe-4S] (rxn10580)
- H2O + ATP + N2 + 6 Reduced flavodoxin <=> ADP + Phosphate + 2 NH3 + 6 Oxidized flavodoxin (rxn15526, EC 1.19.6.1)
- 8 H+ + N2 + Reduced-nitrogen-reductases <=> 2 NH3 + H2 + Oxidized-nitrogen-reductases (rxn20205)
- H2O + ATP + 7 H+ + N2 + 6 Reduced-flavodoxins <=> ADP + Phosphate + 2 NH3 + 6 Oxidized-flavodoxins (rxn20288, EC 1.19.6.1)
- 16 H2O + 16 ATP + N2 + 8 Reduced-ferredoxins <=> 16 ADP + 16 Phosphate + 2 NH3 + 6 H+ + H2 + 8 Oxidized-ferredoxins (rxn20289, EC 1.18.6.1)
- H2O + N2 + 2 Cytochromes-C-Oxidized <=> 2 H+ + Nitrous oxide + 2 Cytochromes-C-Reduced (rxn22446, EC 1.7.2.4)
- H2O + N2 + Acceptor <=> Nitrous oxide + Donor-H2 (rxn28033, EC 1.7.99.6)
- H2O + 2 Cytochrome c3+ + N2 <=> 2 Cytochrome c2+ + Nitrous oxide (rxn39362)
- 40 H2O + 40 ATP + N2 + 12 Reduced-ferredoxins <=> 40 ADP + 40 Phosphate + 2 NH3 + 26 H+ + 3 H2 + 12 Oxidized-ferredoxins (rxn41598, EC 1.18.6.2)
- 4 H+ + N2 + 4 e- <=> Hydrazine (rxn42769)
- 16 H2O + 16 ATP + N2 + 4 Reduced-flavodoxins <=> 16 ADP + 16 Phosphate + 2 NH3 + 6 H+ + H2 + 4 Oxidized-flavodoxins (rxn46323, EC 1.19.6.1)
- 16 H2O + 16 ATP + N2 + 4 FMNH2 => 16 ADP + 16 Phosphate + 2 NH3 + 4 FMN + 14 H+ + H2 (rxn48581)
- 16 H2O + 16 ATP + N2 + 4 Reduced flavodoxin <=> 16 ADP + 16 Phosphate + 2 NH3 + 18 H+ + H2 + 4 Oxidized flavodoxin (rxn49001)
- 16 H2O + 16 ATP + N2 + 8 reduced [2Fe-2S]-[ferredoxin] <=> 16 ADP + 16 Phosphate + 2 NH3 + 6 H+ + H2 + 8 oxidized [2Fe-2S]-[ferredoxin] (rxn49411)
- H2O + N2 + 2 Fe(III)-[cytochrome c] <=> 2 H+ + Nitrous oxide + 2 Fe(II)-[cytochrome c] (rxn51656)
- 40 H2O + 40 ATP + N2 + 12 reduced [2Fe-2S]-[ferredoxin] <=> 40 ADP + 40 Phosphate + 2 NH3 + 26 H+ + 3 H2 + 12 oxidized [2Fe-2S]-[ferredoxin] (rxn53916)